QRFP: pathway-derived functional interactions
Reactome functional interaction network. Organism: Homo sapiens.

- QRFP is acted on by [catalysis, shared input] CYSLTR1, CYSLTR2.
- QRFP is functionally linked, without direction, to [same complex, shared input] GNA11, GNA14, GNA15, GNAQ, GNB1, GNG2, QRFPR.